Exchange and demand reactions in an organism that the file does not name
Subsystem of OptFlux repository model iAI549, a genome-scale metabolic model of an organism that the file does not name. It holds 35 reactions.

Boundary reactions, extra_organism, both ways: Acetate; Antimonite; Arsenate; arsenite; Cob I alamin; Citrate; Chloride; CO2; Co2; Cu2; 1 4 Dichlorobenzene para Dichlorobenzene; Ethylene; Fe2; L Glutamine; Glycine betaine; H2; H2O; H; Hexachlorobenzene; L Isoleucine; K; L Leucine; Mg; Mn2; Molybdate; N2; Ammonium; Ni2; Tetrchloroethene; Phosphate; L Proline; Sulfate; Thiosulfate; L Valine; Zinc.